Pathway: protoporphyrin-IX biosynthesis
Organism: Methanothrix thermoacetophila (strain DSM 6194 / JCM 14653 / NBRC 101360 / PT) (Methanosaeta thermophila)

Class: Porphyrin-containing compound metabolism

Sub-pathway: 5-aminolevulinate from L-glutamyl-tRNA(Glu)
Step 1 of 2: Glutamyl-tRNA reductase, gene hemA (Mthe_0049), UniProt A0B577, EC 1.2.1.70
  (S)-4-amino-5-oxopentanoate + tRNA(Glu) + NADP(+) = L-glutamyl-tRNA(Glu) + NADPH + H(+) [RHEA:12344]
  Function: Catalyzes the NADPH-dependent reduction of glutamyl-tRNA(Glu) to glutamate 1-semialdehyde (GSA).
  Evidence for the pathway: by sequence model
Step 2 of 2: Glutamate-1-semialdehyde 2,1-aminomutase, gene hemL (Mthe_1126), UniProt A0B885, EC 5.4.3.8
  (S)-4-amino-5-oxopentanoate = 5-aminolevulinate [RHEA:14265]
  Cofactors: pyridoxal 5'-phosphate
  Location: Cytoplasm
  Evidence for the pathway: by sequence model
